Relations between molecules in a Homo sapiens pathway from PathBank.
These relations were computed from reaction records, so a cited paper may support only one of the underlying steps.

Each of ABCC8, ABCC9, KCNA5, KCND3, KCNE1, KCNE2, KCNH2, KCNIP2, KCNJ11, KCNJ2, KCNJ3, KCNJ4, KCNJ5, KCNJ8, KCNK1, KCNQ1 catalyses a step that precedes the step catalysed by ATP1A1, ATP1A2, ATP1A3, ATP1A4, ATP1B1, ATP1B2, ATP1B3, FXYD2 [PMID 2430951, 2477373, 2559024, 2838329, 8798450, 8918259 and 64 more]; HCN4.
Each of ALG10B, SNTA1, SNTB1, SNTB2 catalyses a step that precedes the step catalysed by ATP1A1, ATP1A2, ATP1A3, ATP1A4, ATP1B1, ATP1B2, ATP1B3, FXYD2, HCN4.
Each of ATP1A1, ATP1A2, ATP1A3, ATP1A4, ATP1B1, ATP1B2, ATP1B3, FXYD2 catalyses a step that precedes the step catalysed by ABCC8, ABCC9, KCNA5, KCND3, KCNE1, KCNE2, KCNH2, KCNIP2, KCNJ11, KCNJ2, KCNJ3, KCNJ4, KCNJ5, KCNJ8, KCNK1, KCNQ1 [PMID 2430951, 2477373, 2559024, 2838329, 8798450, 8918259 and 64 more]; ALG10B, SNTA1, SNTB1, SNTB2; DLG1, SCN5A, SCNN1A, SCNN1B, SCNN1D, SCNN1G [PMID 1309946, 1325650, 2430951, 2477373, 2559024, 2838329 and 51 more]; SLC8A1 [PMID 1374913, 2430951, 2477373, 2559024, 2838329, 8021246 and 12 more].
Each of CACNA1C, CACNA2D2, CACNB1, TRPV5 catalyses a step that precedes the step catalysed by RYR2; SLC8A1 [PMID 1309948, 1374913, 2457808, 2844759, 5961668, 6218823 and 54 more].
Each of CACNA1G, CACNA1H catalyses a step that precedes the step catalysed by RYR2, SLC8A1.
Each of DLG1, SCN5A, SCNN1A, SCNN1B, SCNN1D, SCNN1G catalyses a step that precedes the step catalysed by ATP1A1, ATP1A2, ATP1A3, ATP1A4, ATP1B1, ATP1B2, ATP1B3, FXYD2 [PMID 1309946, 1325650, 2430951, 2477373, 2559024, 2838329 and 51 more]; HCN4.
HCN4 catalyses a step that precedes the step catalysed by ABCC8, ALG10B, DLG1, KCNA5, KCND3, KCNE1, KCNE2, KCNH2, KCNIP2, KCNJ2, KCNJ3, KCNJ4, KCNJ5, KCNJ8, KCNK1, KCNQ1, SCN5A, SCNN1A, SCNN1B, SCNN1D, SCNN1G, SLC8A1, SNTA1, SNTB1, SNTB2; ABCC9, KCNJ11 [PMID 9023774, 9230439, 9452476, 9831708, 10025409, 10219239 and 55 more].
SLC8A1 catalyses a step that precedes the step catalysed by ATP1A1, ATP1A2, ATP1A3, ATP1A4, ATP1B1, ATP1B2, ATP1B3, FXYD2 [PMID 1374913, 2430951, 2477373, 2559024, 2838329, 8021246 and 12 more]; CACNA1C, CACNA2D2, CACNB1, TRPV5 [PMID 1309948, 1374913, 2457808, 2844759, 5961668, 6218823 and 54 more]; CACNA1G, CACNA1H, HCN4.
Each of ABCC8, ABCC9, KCNA5, KCND3, KCNE1, KCNE2, KCNH2, KCNIP2, KCNJ11, KCNJ2, KCNJ3, KCNJ4, KCNJ5, KCNJ8, KCNK1, KCNQ1 controls transport of the chemical potassium(1+) [PMID 9023774, 9230439, 9452476, 9831708, 10025409, 10219239 and 51 more].
Each of ALG10B, DLG1 controls transport of the chemical potassium(1+).
Each of ATP1A1, ATP1A2, ATP1A3, ATP1A4, ATP1B1, ATP1B2, ATP1B3 controls transport of the chemical sodium(1+) [PMID 2430951, 2477373, 2559024, 2838329, 8798450, 8918259 and 7 more]; potassium(1+) [PMID 2430951, 2477373, 2559024, 2838329, 8798450, 8833915 and 10 more].
Each of CACNA1C, CACNA2D2 controls transport of the chemical calcium(2+) [PMID 1309948, 2457808, 2844759, 5961668, 6218823, 7641683 and 63 more].
Each of CACNA1G, CACNA1H controls transport of the chemical calcium(2+).
Each of CACNB1, TRPV5 controls transport of the chemical calcium(2+) [PMID 1309948, 2457808, 2844759, 5961668, 6218823, 8107964 and 49 more].
FXYD2 controls transport of the chemical potassium(1+), sodium(1+) [PMID 2430951, 2477373, 2559024, 2838329, 8798450, 8918259 and 7 more].
HCN4 controls transport of the chemical sodium(1+); potassium(1+) [PMID 9023774, 9230439, 9452476, 9831708, 10025409, 10219239 and 51 more].
RYR2 controls transport of the chemical calcium(2+) [PMID 2298749, 2321095, 2536303, 7588753, 8809036, 9395096 and 10 more].
Each of SCN5A, SCNN1A, SCNN1B, SCNN1D, SCNN1G controls transport of the chemical sodium(1+) [PMID 1309946, 1325650, 7720699, 8626462, 8987816, 9037075 and 38 more].
SLC8A1 controls transport of the chemical calcium(2+), sodium(1+) [PMID 1374913, 8021246, 12406570, 20298697, 26421717].
Each of SNTA1, SNTB1, SNTB2 controls transport of the chemical sodium(1+).
Found in complexes with one another: ATP1A1, ATP1A2, ATP1A3, ATP1A4, ATP1B1, ATP1B2, ATP1B3, FXYD2 [PMID 14681455, 18075585, 19542013, 21228272, 25772291, 35803952 and 1 more].
Found in complexes with one another: ABCC8, ABCC9, KCNJ11, KCNJ8 [PMID 9182806, 9382894, 9488482, 9831708, 10194514, 14681455 and 6 more].
Found in complexes with one another: SCN5A, SNTA1, SNTB1, SNTB2 [PMID 14681455, 19899002, 29068540].
Found in complexes with one another: ALG10B, KCNE2, KCNH2 [PMID 10219239, 14681455].
Found in complexes with one another: CACNA1C, CACNA2D2, CACNB1.
Found in complexes with one another: CACNA1G, CACNA1H.
Found in complexes with one another: DLG1, KCNA5.
Found in complexes with one another: KCND3, KCNIP2.
Found in complexes with one another: KCNE1, KCNQ1 [PMID 12623297, 14681455, 20974964, 25037568].
Found in complexes with one another: KCNJ2, KCNJ4.
Found in complexes with one another: KCNJ3, KCNJ5 [PMID 9478984, 9765280, 14681455].
Found in complexes with one another: TPM1, TPM2.

Genes (45): ABCC8, ABCC9, ALG10B, ATP1A1, ATP1A2, ATP1A3, ATP1A4, ATP1B1, ATP1B2, ATP1B3, CACNA1C, CACNA1G, CACNA1H, CACNA2D2, CACNB1, DLG1, FXYD2, HCN4, KCNA5, KCND3, KCNE1, KCNE2, KCNH2, KCNIP2, KCNJ11, KCNJ2, KCNJ3, KCNJ4, KCNJ5, KCNJ8, KCNK1, KCNQ1, RYR2, SCN5A, SCNN1A, SCNN1B, SCNN1D, SCNN1G, SLC8A1, SNTA1, SNTB1, SNTB2, TPM1, TPM2, TRPV5
Small molecules (3): calcium(2+); potassium(1+); sodium(1+)

Pathway: Nisoldipine Action Pathway